Fatty acid oxidation in Homo sapiens (part 6 of 8)
Subsystem of Recon3D flux-consistent model, a genome-scale metabolic model of Homo sapiens, version 3.01. It holds 961 reactions and 90 genes.

584. Production of Suberyl Carnitine (SUBERCROT)
   L-Carnitine + Suberyl Coenzyme A ⇌ Coenzyme A + Suberyl Carnitine  (peroxisome)
   Genes: CROT
   Evidence: PMID 15060085, 20560540
   Note: alternatively peroxisomal carnitine O-octanoyltransferase may convert adipoyl coa into adipoyl carnitine and excreted out. Thioesterases and CRAT/CROT show same substrate specificty and similar Vmax and Km values, however author suggested there is no competition as they are expressed differentially in different tissues.

585. Transport of Suberyl Carnitine into Cytosol (SUBERCACT)
   Suberyl Carnitine [peroxisome] ⇌ Suberyl Carnitine [cytosol]
   Genes: SLC25A20
   Note: acyl carnitines transported by CACT.

586. Production of Suberylcarnitine (C8DCc)
   L-Carnitine + Suberyl Coenzyme A ⇌ Coenzyme A + Suberyl Carnitine  (cytosol)
   Genes: CPT1A or CPT1B or CPT1C

587. Transport of Suberyl Carnitine into the Extra Cellular Space (C8DCe)
   Suberyl Carnitine [cytosol] → Suberyl Carnitine [extracellular space]
   Evidence: PMID 6959231
   Note: elevated urinary levels in dicarboxylic aciduria

588. Production of Succinyl Carnitine (SUCCCROT)
   L-Carnitine + Succinyl Coenzyme A ⇌ Coenzyme A + Succinyl Carnitine  (peroxisome)
   Genes: CROT
   Evidence: PMID 15060085, 20560540
   Note: alternatively peroxisomal carnitine O-octanoyltransferase may convert adipoyl coa into adipoyl carnitine and excreted out. Thioesterases and CRAT/CROT show same substrate specificty and similar Vmax and Km values, however author suggested there is no competition as they are expressed differentially in different tissues.

589. Transport of Succinyl Carnitine into Cytosol (C4DCCACT)
   Succinyl Carnitine [peroxisome] ⇌ Succinyl Carnitine [cytosol]
   Genes: SLC25A20
   Note: acyl carnitines transported by CACT.

590. Transport of Succinyl Carnitine into the Extra Cellular Space (C4DCe)
   Succinyl Carnitine [cytosol] → Succinyl Carnitine [extracellular space]
   Note: biomarker in methyl malonyl coA mutase deficiency

591. Succ->C4Dcc (FAOXC4C4DCc)
   L-Carnitine + Succinyl Coenzyme A ⇌ Coenzyme A + Succinyl Carnitine  (cytosol)
   Genes: CPT1A or CPT1B or CPT1C
   Evidence: PMID 15060085

592. Malonyl Coenzyme A Decarboxylase Peroxisomal (MCDp), EC 4.1.1.9
   Proton + Malonyl Coenzyme A → Acetyl Coenzyme A + Carbon Dioxide  (peroxisome)
   Genes: MLYCD
   Evidence: PMID 12123667, 12955715
   Note: TDV (9/14/2004) NJ added peroxismal and cytoplasmic reactions

593. (5-Glutamyl)-Peptide:Amino-Acid 5-Glutamyltransferase Arachidonic Acid Metabolism (r0641), EC 2.3.2.2
   Water + Leukotriene C4 ⇌ L-Glutamate + Leukotriene D4  (cytosol)
   Genes: (GGT5 or GGT1 or GGTLC1 or GGT2P or LOC102724197 or GGT7 or GGT6) or ((GGT5 or GGT1 or GGTLC1 or GGT2P or LOC102724197 or GGT7 or GGT6) and GGTLC2)
   Evidence: PMID 1968061

594. (S)-3-Hydroxyhexadecanoyl Coenzyme A:NAD+ Oxidoreductase (r0714), EC 1.1.1.35
   Nicotinamide Adenine Dinucleotide + 3S-Hydroxyhexadecanoyl Coenzyme A → Proton + Nicotinamide Adenine Dinucleotide - Reduced + 3-Oxopalmitoyl Coenzyme A  (mitochondrion)
   Genes: HADHA and EHHADH and HADH
   Evidence: PMID 10231530, 10329704, 1550553, 1651711, 7150615, 8188243, 8687463, 9553139

595. Myristoyl Coenzyme A:Acetylcoa C-Myristoyltransferase (r0653), EC 2.3.1.16
   Coenzyme A + 3-Oxopalmitoyl Coenzyme A → Acetyl Coenzyme A + Myristoyl Coenzyme A  (mitochondrion)
   Genes: (ACAA2 and HADHB) or (HADHB and ACAA1)
   Evidence: PMID 10706581, 1121274, 1679347, 3194209, 6378901, 8241273

596. Long-Chain-Fatty-Acid---Coa Ligase (r1251), EC 6.2.1.3
   Adenosine Triphosphate + Coenzyme A + Hexadecenoate (N-C16:1) → Adenosine Monophosphate + Diphosphate + Trans-Hexadec-2-Enoyl Coenzyme A  (endoplasmic reticulum)
   Genes: ACSL4 or ACSL3 or ACSBG2 or SLC27A2 or ACSL1 or ACSL6 or ACSL5
   Evidence: PMID 8584017

597. Long-Chain-Fatty-Acid---Coa Ligase (r1253), EC 6.2.1.3
   Adenosine Triphosphate + 8 Proton + Coenzyme A + Stearidonic Acid C18:4, N-3 → Adenosine Monophosphate + Diphosphate + Stearoyl Coenzyme A (N-C18:0 Coenzyme A)  (endoplasmic reticulum)
   Genes: ACSL4 or ACSL3 or ACSBG2 or SLC27A2 or ACSL1 or ACSL6 or ACSL5
   Evidence: PMID 8584017

598. Long-Chain-Fatty-Acid---Coa Ligase (r1255), EC 6.2.1.3
   Adenosine Triphosphate + Coenzyme A + Octadecenoate (N-C18:1) → Adenosine Monophosphate + Diphosphate + Octadecenoyl Coenzyme A (N-C18:1 Coenzyme A)  (endoplasmic reticulum)
   Genes: ACSL4 or ACSL3 or ACSBG2 or SLC27A2 or ACSL1 or ACSL6 or ACSL5
   Evidence: PMID 8584017

599. Long-Chain-Fatty-Acid---Coa Ligase (r1257), EC 6.2.1.3
   Adenosine Triphosphate + Coenzyme A + Linoleate → Adenosine Monophosphate + Diphosphate + Linoleic Coenzyme A  (endoplasmic reticulum)
   Genes: ACSL4 or ACSL3 or ACSBG2 or SLC27A2 or ACSL1 or ACSL6 or ACSL5
   Evidence: PMID 8584017

600. Palmitoyl Coenzyme A:L-Carnitine O-Palmitoyltransferase (r0438), EC 2.3.1.21
   L-Carnitine + Linoleic Coenzyme A → Coenzyme A + Linoleyl Carnitine  (endoplasmic reticulum)
   Genes: CPT1A and CPT2
   Evidence: PMID 1735445, 1988962, 2355017, 6361812, 7892212

601. Long-Chain-Fatty-Acid---Coa Ligase (r1259), EC 6.2.1.3
   Adenosine Triphosphate + Coenzyme A + Alpha-Linolenate → Adenosine Monophosphate + Diphosphate + Gamma-Linolenoyl Coenzyme A  (endoplasmic reticulum)
   Genes: ACSL4 or ACSL3 or ACSBG2 or SLC27A2 or ACSL1 or ACSL6 or ACSL5
   Evidence: PMID 8584017

602. Long-Chain-Fatty-Acid---Coa Ligase (r1260), EC 6.2.1.3
   Adenosine Triphosphate + Coenzyme A + Gamma-Linolenate → Adenosine Monophosphate + Diphosphate + Gamma-Linolenoyl Coenzyme A  (endoplasmic reticulum)
   Genes: ACSL4 or ACSL3 or ACSBG2 or SLC27A2 or ACSL1 or ACSL6 or ACSL5
   Evidence: PMID 8584017

603. Long-Chain-Fatty-Acid---Coa Ligase (r1262), EC 6.2.1.3
   Arachidonate + Adenosine Triphosphate + Coenzyme A → Adenosine Monophosphate + Diphosphate + Arachidonoyl Coenzyme A  (endoplasmic reticulum)
   Genes: ACSL4 or ACSL3 or ACSBG2 or SLC27A2 or ACSL1 or ACSL6 or ACSL5
   Evidence: PMID 8584017

604. Palmitoyl Coenzyme A:L-Carnitine O-Palmitoyltransferase (r0441), EC 2.3.1.21
   L-Carnitine + Arachidonoyl Coenzyme A ⇌ Coenzyme A + C20:4 Carnitine  (endoplasmic reticulum)
   Genes: CPT1A and CPT2
   Evidence: PMID 1735445, 1988962, 2355017, 6361812, 7892212

605. Long-Chain-Fatty-Acid Coenzyme A Ligase (r1487), EC 6.2.1.3
   Adenosine Triphosphate + Coenzyme A + Hexadecenoate (N-C16:1) → Adenosine Monophosphate + Diphosphate + Palmitoleyl Coenzyme A  (endoplasmic reticulum)
   Genes: ACSL4 or ACSL3 or ACSBG2 or SLC27A2 or ACSL1 or ACSL6 or ACSL5
   Evidence: PMID 8584017

606. Palmitoyl Coenzyme A:L-Carnitine O-Palmitoyltransferase (r0444), EC 2.3.1.21
   L-Carnitine + Palmitoleyl Coenzyme A → Coenzyme A + Palmitoleoyl-Carnitine  (endoplasmic reticulum)
   Genes: CPT1A and CPT2
   Evidence: PMID 1735445, 1988962, 2355017, 6361812, 7892212

607. RE1516X, EC 1.3.99.13
   Flavin Adenine Dinucleotide Oxidized + Linoleic Coenzyme A ⇌ Flavin Adenine Dinucleotide Reduced + Trans,Cis,Cis-2,9,12-Octadecatrienoyl Coenzyme A  (peroxisome)
   Genes: ACOX1 or ACOX3
   Evidence: PMID 10407780, 11356167, 8973539

608. Enoyl Coenzyme A Hydratase (RE1523X), EC 4.2.1.17
   Water + Trans,Cis,Cis-2,9,12-Octadecatrienoyl Coenzyme A ⇌ (3S)-3-Hydroxylinoleoyl Coenzyme A  (peroxisome)
   Genes: EHHADH
   Evidence: PMID 10407780, 7923814, 9568246, 9920399

609. 3-Hydroxyacyl Coenzyme A Dehydrogenase (RE0512X), EC 1.1.1.35
   Nicotinamide Adenine Dinucleotide + (3S)-3-Hydroxylinoleoyl Coenzyme A ⇌ Proton + Nicotinamide Adenine Dinucleotide - Reduced + 3-Oxolinoleoyl Coenzyme A  (peroxisome)
   Genes: HSD17B4 or EHHADH
   Evidence: PMID 7846063

610. Alpha-Methylacyl Coenzyme A Racemase (RE2624M), EC 5.1.99.4
   25(S)-Trihydroxycoprostanoyl Coenzyme A ⇌ (25R)-3Alpha,7Alpha,12Alpha-Trihydroxy-5Beta-Cholestan-26-Oyl Coenzyme A  (mitochondrion)
   Genes: AMACR
   Evidence: PMID 10709654, 11060344, 11864182

611. Alpha-Methylacyl Coenzyme A Racemase (RE2624X), EC 5.1.99.4
   25(S)-Trihydroxycoprostanoyl Coenzyme A ⇌ (25R)-3Alpha,7Alpha,12Alpha-Trihydroxy-5Beta-Cholestan-26-Oyl Coenzyme A  (peroxisome)
   Genes: AMACR
   Evidence: PMID 10709654, 11060344, 11864182

612. Long-Chain-Fatty-Acid- Coenzyme A Ligase (RE2912M), EC 6.2.1.3
   Coenzyme A + Adenosine Triphosphate + Hexadecenoate (N-C16:1) → Adenosine Monophosphate + Diphosphate + Palmitoleyl Coenzyme A  (mitochondrion)
   Genes: ACSL4 or ACSL3 or ACSL1 or ACSL5 or ACSL6
   Evidence: PMID 10479480, 9784915

613. Enoyl Coenzyme A Hydratase (RE2986X), EC 4.2.1.17
   Water + Trans-2-Cis,Cis,Cis-8,11,14-Eicosatetraenoyl Coenzyme A ⇌ 3(S)-Hydroxy-Dihomo-Gama-Linolenoyl Coenzyme A  (peroxisome)
   Genes: EHHADH
   Evidence: PMID 10407780, 10970790, 7775433

614. 3-Hydroxyacyl Coenzyme A Dehydrogenase (RE2987X), EC 1.1.1.35
   Nicotinamide Adenine Dinucleotide + 3(S)-Hydroxy-Dihomo-Gama-Linolenoyl Coenzyme A ⇌ Proton + Nicotinamide Adenine Dinucleotide - Reduced + 3-Oxo-Dihomo-Gama-Linolenoyl Coenzyme A  (peroxisome)
   Genes: HSD17B4 or EHHADH
   Evidence: PMID 10407780, 10970790, 7775433

615. Enoyl Coenzyme A Hydratase (RE3004M), EC 4.2.1.17
   Water + Trans-2-Cis-8-Tetradecadienoyl Coenzyme A ⇌ (3S)-3-Hydroxy-Cis-8-Tetradecenoyl Coenzyme A  (mitochondrion)
   Genes: ECHS1 or HADHA or EHHADH or HADHB
   Evidence: PMID 10407780, 7775433

616. 3-Hydroxyacyl Coenzyme A Dehydrogenase (RE3005M), EC 1.1.1.35
   Nicotinamide Adenine Dinucleotide + (3S)-3-Hydroxy-Cis-8-Tetradecenoyl Coenzyme A ⇌ Proton + Nicotinamide Adenine Dinucleotide - Reduced + 3-Oxo-Cis-8-Tetradecenoyl Coenzyme A  (mitochondrion)
   Genes: HSD17B4 or EHHADH or HADH or HSD17B10
   Evidence: PMID 10407780, 7775433

617. RE3104 (RE3104C), EC 3.3.2.9
   Proton + Nicotinamide Adenine Dinucleotide Phosphate - Reduced + Trans-2-Cis,Cis,Cis-8,11,14-Eicosatetraenoyl Coenzyme A ⇌ Nicotinamide Adenine Dinucleotide Phosphate + Dihomo-Gamma-Linolenyl Coenzyme A  (cytosol)
   Evidence: PMID 10970790

618. RE3165 (RE3165C)
   Proton + Dihomo-Gamma-Linolenyl Coenzyme A + Malonyl Coenzyme A → Carbon Dioxide + Coenzyme A + 3-Oxo-Docosa-Cis,Cis,Cis-10,13,16-Trienoyl Coenzyme A  (cytosol)
   Genes: ELOVL4 or ELOVL6 or ELOVL5 or ELOVL2
   Evidence: PMID 10970790

619. RE3166 (RE3166C), EC 6.2.1.3
   Proton + Nicotinamide Adenine Dinucleotide Phosphate - Reduced + 3-Oxo-Docosa-Cis,Cis,Cis-10,13,16-Trienoyl Coenzyme A ⇌ Nicotinamide Adenine Dinucleotide Phosphate + 3(S)-Hydroxy-10,13,16-All-Cis-Docosatrienoyl Coenzyme A  (cytosol)
   Evidence: PMID 10970790

620. RE3167 (RE3167C), EC 1.3.1.70
   3(S)-Hydroxy-10,13,16-All-Cis-Docosatrienoyl Coenzyme A ⇌ Water + Trans,Cis,Cis,Cis-2,10,13,16-Docosatetraenoyl Coenzyme A  (cytosol)
   Evidence: PMID 10970790

621. RE3168 (RE3168C), EC 5.3.3.5
   Proton + Nicotinamide Adenine Dinucleotide Phosphate - Reduced + Trans,Cis,Cis,Cis-2,10,13,16-Docosatetraenoyl Coenzyme A ⇌ Nicotinamide Adenine Dinucleotide Phosphate + 10Z,13Z,16Z-Docosatrienoyl Coenzyme A  (cytosol)
   Evidence: PMID 10970790

622. Palmitoyl Coenzyme A Hydrolase (HMR_0438), EC 3.1.2.2
   Water + 10Z,13Z,16Z-Docosatrienoyl Coenzyme A → Proton + Coenzyme A + 10Z,13Z,16Z-Docosatriynoic Acid  (cytosol)
   Genes: ACOT7 or ACOT2 or BAAT or ACOT4 or ACOT1 or ACOT6 or LOC344967

623. Carnitine O-Palmitoyltransferase (HMR_2774), EC 2.3.1.21
   L-Carnitine + 10Z,13Z,16Z-Docosatrienoyl Coenzyme A ⇌ Coenzyme A + 10Z,13Z,16Z-Docosatrienoylcarnitine  (cytosol)
   Genes: CPT1A or CPT1C or CPT1B

624. Palmitoyl Coenzyme A Hydrolase (HMR_0406), EC 3.1.2.2
   Water + Dihomo-Gamma-Linolenyl Coenzyme A → Proton + Coenzyme A + Dihomo-Gamma-Linolenate  (cytosol)
   Genes: ACOT7 or ACOT2 or BAAT or ACOT4 or ACOT1 or ACOT6 or LOC344967

625. Fatty-Acid- Coenzyme A Ligase (FACOAL203), EC 6.2.1.3
   Adenosine Triphosphate + Coenzyme A + Dihomo-Gamma-Linolenate → Adenosine Monophosphate + Diphosphate + Dihomo-Gamma-Linolenyl Coenzyme A  (cytosol)
   Genes: ACSL1
   Evidence: PMID 15292367

626. Long-Chain-Fatty-Acid- Coenzyme A Ligase (RE3114R), EC 6.2.1.3
   Adenosine Triphosphate + Coenzyme A + Alpha-Linolenate → Adenosine Monophosphate + Diphosphate + Alpha-Linolenoyl Coenzyme A  (endoplasmic reticulum)
   Genes: SLC27A2 or ACSL4 or ACSL3 or ACSL1 or ACSL5 or ACSL6
   Evidence: PMID 10479480, 9784915
   Note: IT - fixed proton

627. Long-Chain-Fatty-Acid- Coenzyme A Ligase (RE3132R), EC 6.2.1.3
   Adenosine Triphosphate + Coenzyme A + Timnodonic Acid C20:5, N-3 → Adenosine Monophosphate + Diphosphate + Eicosa-5,8,11,14,17-All-Cis-Pentaenoyl Coenzyme A  (endoplasmic reticulum)
   Genes: SLC27A2 or ACSL4 or ACSL3 or ACSL1 or ACSL5 or ACSL6
   Evidence: PMID 10479480, 9784915
   Note: IT - fixed proton

628. Long-Chain-Fatty-Acid- Coenzyme A Ligase (RE3146R), EC 6.2.1.3
   Adenosine Triphosphate + Coenzyme A + 6Z,9Z,12Z,15Z,18Z,21Z-Tetracosahexaenoic Acid → Adenosine Monophosphate + Diphosphate + Tetracosa-6,9,12,15,18,21-All-Cis-Hexaenoyl Coenzyme A  (endoplasmic reticulum)
   Genes: SLC27A2 or ACSL4 or ACSL3 or ACSL1 or ACSL5 or ACSL6
   Evidence: PMID 9784915
   Note: IT - fixed proton

629. RE3154 (RE3154C)
   Proton + Nicotinamide Adenine Dinucleotide Phosphate - Reduced + 3-Oxo-Tetracosa-9,12,15,18-All-Cis-Tetraenoyl Coenzyme A ⇌ Nicotinamide Adenine Dinucleotide Phosphate + 3(S)-Hydroxy-Tetracosa-12,15,18,21-All-Cis-Tetraenoyl Coenzyme A  (cytosol)
   Evidence: PMID 10970790

630. RE3175 (RE3175C)
   Proton + Nicotinamide Adenine Dinucleotide Phosphate - Reduced + 3-Oxo-Tetracosa-12,15,18,21-All-Cis-Tetraenoyl Coenzyme A ⇌ Nicotinamide Adenine Dinucleotide Phosphate + 3(S)-Hydroxy-Tetracosa-12,15,18,21-All-Cis-Tetraenoyl Coenzyme A  (cytosol)
   Evidence: PMID 10970790

631. RE3176 (RE3176C)
   3(S)-Hydroxy-Tetracosa-12,15,18,21-All-Cis-Tetraenoyl Coenzyme A ⇌ Water + Trans,Cis,Cis,Cis,Cis-2,12,15,18,21-Tetracosapentaenoyl Coenzyme A  (cytosol)
   Evidence: PMID 10970790

632. RE3173 (RE3173C)
   Proton + Nicotinamide Adenine Dinucleotide Phosphate - Reduced + Trans,Cis,Cis,Cis,Cis-2,12,15,18,21-Tetracosapentaenoyl Coenzyme A ⇌ Nicotinamide Adenine Dinucleotide Phosphate + 12Z,15Z,18Z,21Z-Tetracosatetraenoyl Coenzyme A  (cytosol)
   Evidence: PMID 10970790

633. Palmitoyl Coenzyme A Hydrolase (HMR_0394), EC 3.1.2.2
   Water + 12Z,15Z,18Z,21Z-Tetracosatetraenoyl Coenzyme A → Proton + Coenzyme A + 12Z,15Z,18Z,21Z-Tetracosatetraenoic Acid  (cytosol)
   Genes: ACOT7 or ACOT2 or BAAT or ACOT4 or ACOT1 or ACOT6 or LOC344967

634. Acyl Coenzyme A Oxidase (RE3157X), EC 1.3.3.6
   Oxygen + Tetracosa-6,9,12,15,18-All-Cis-Pentaenoyl Coenzyme A → Hydrogen Peroxide + Trans-2-All-Cis-6,9,12,15,18-Tetracosahexaenoyl Coenzyme A  (peroxisome)
   Genes: ACOX3 or ACOX2 or ACOX1
   Evidence: PMID 11734209

635. Enoyl Coenzyme A Hydratase (RE3159X), EC 4.2.1.17
   Water + Trans-2-All-Cis-6,9,12,15,18-Tetracosahexaenoyl Coenzyme A ⇌ 3(S)-Hydroxy-Tetracosa-6,9,12,15,18-All-Cis-Pentaenoyl Coenzyme A  (peroxisome)
   Genes: EHHADH
   Evidence: PMID 11734209

636. 3-Hydroxyacyl Coenzyme A Dehydrogenase (RE3156X), EC 1.1.1.35
   Nicotinamide Adenine Dinucleotide + 3(S)-Hydroxy-Tetracosa-6,9,12,15,18-All-Cis-Pentaenoyl Coenzyme A ⇌ Proton + Nicotinamide Adenine Dinucleotide - Reduced + 3-Oxo-All-Cis-6,9,12,15,18-Tetracosapentaenoyl Coenzyme A  (peroxisome)
   Genes: HSD17B4 or EHHADH
   Evidence: PMID 11734209

637. Long-Chain-Fatty-Acid- Coenzyme A Ligase (RE3160R), EC 6.2.1.3
   Adenosine Triphosphate + Coenzyme A + 6Z,9Z,12Z,15Z,18Z-Tetracosapentaenoic Acid → Adenosine Monophosphate + Diphosphate + Tetracosa-6,9,12,15,18-All-Cis-Pentaenoyl Coenzyme A  (endoplasmic reticulum)
   Genes: SLC27A2 or ACSL4 or ACSL3 or ACSL1 or ACSL5 or ACSL6
   Evidence: PMID 10479480, 9784915
   Note: IT - fixed proton

638. RE3185M, EC 1.3.99.3
   Flavin Adenine Dinucleotide Oxidized + 2(S),6-Dimethyl-Heptanoyl Coenzyme A ⇌ Flavin Adenine Dinucleotide Reduced + 2,6-Dimethyl-Trans-2-Heptenoyl Coenzyme A  (mitochondrion)
   Genes: ACADM or ACADL or ACADSB
   Evidence: PMID 10407780, 9469587, 9819701

639. Enoyl Coenzyme A Hydratase (RE3193M), EC 4.2.1.17
   Water + 2,6-Dimethyl-Trans-2-Heptenoyl Coenzyme A ⇌ 3(S)-Hydroxy-2(S),6-Dimethyl-Heptanoyl Coenzyme A  (mitochondrion)
   Genes: ECHS1 or HADHA or EHHADH or HADHB
   Evidence: PMID 10407780, 9469587, 9819701

640. 3-Hydroxyacyl Coenzyme A Dehydrogenase (RE3178M), EC 1.1.1.35
   Nicotinamide Adenine Dinucleotide + 3(S)-Hydroxy-2(S),6-Dimethyl-Heptanoyl Coenzyme A ⇌ Proton + Nicotinamide Adenine Dinucleotide - Reduced + 3-Oxo-(2S)-Methylisocapryloyl Coenzyme A  (mitochondrion)
   Genes: HADHA or HSD17B4 or EHHADH or HADH or HSD17B10 or HADHB
   Evidence: PMID 10407780, 9469587, 9819701

641. Acyl Coenzyme A Oxidase (RE3247M), EC 1.3.3.6
   Oxygen + 25(S)-Trihydroxycoprostanoyl Coenzyme A → Hydrogen Peroxide + 3Alpha,7Alpha,12Alpha-Trihydroxy-5Beta-Cholest-24-Enoyl Coenzyme A  (mitochondrion)
   Genes: ACOX1
   Evidence: PMID 10709654

642. Acyl Coenzyme A Oxidase (RE3247X), EC 1.3.3.6
   Oxygen + 25(S)-Trihydroxycoprostanoyl Coenzyme A → Hydrogen Peroxide + 3Alpha,7Alpha,12Alpha-Trihydroxy-5Beta-Cholest-24-Enoyl Coenzyme A  (peroxisome)
   Genes: ACOX3 or ACOX2 or ACOX1
   Evidence: PMID 10709654

643. Transport of 2-Methylcrotonoyl Coenzyme A into Cytosol (2MB2COAc)
   2-Methylcrotonoyl Coenzyme A [mitochondrion] ⇌ 2-Methylcrotonoyl Coenzyme A [cytosol]
   Genes: DBI
   Evidence: PMID 20511713, 11859412, 16908521, 8001684
   Note: acyl coA binding protein is localized in cytosol, nucelus, golgi, E.R., mitochondrial inter memebrane space. In mitochondria its released when the integrity of the organelle is compromised. It has wide role in lipid metabolism, also acts as a coA transporter between different cellular compartments. can transport accumulated acyl coAs from cutosol into mitochondria for beta oxidation or into cytosol for either transport into other compartemnts or for elliciting signalling cascades.

644. Production of Tiglylcarnitine (C51CPT1)
   L-Carnitine + 2-Methylcrotonoyl Coenzyme A ⇌ Coenzyme A + Tiglyl Carnitine  (cytosol)
   Genes: CPT1A or CPT1B or CPT1C
   Evidence: PMID 8930414, 14518824

645. Transport of Tiglyl Carnitine into the Extra Cellular Fluid (TIGCRNe)
   Tiglyl Carnitine [cytosol] → Tiglyl Carnitine [extracellular space]
   Evidence: PMID 20157782
   Note: beta keto thiolase deficiency, urine analysis shows high levels of tiglyl carnitine. Flushed out of the body and excreted in the urine.

646. Transport of (R)-3-Hydroxybutanoyl Coenzyme A into Cytosol (3HBCOARc)
   (R)-3-Hydroxybutanoyl Coenzyme A [mitochondrion] ⇌ (R)-3-Hydroxybutanoyl Coenzyme A [cytosol]
   Genes: DBI
   Evidence: PMID 20511713, 11859412, 16908521, 8001684
   Note: acyl coA binding protein is localized in cytosol, nucelus, golgi, E.R., mitochondrial inter memebrane space. In mitochondria its released when the integrity of the organelle is compromised. It has wide role in lipid metabolism, also acts as a coA transporter between different cellular compartments. can transport accumulated acyl coAs from cutosol into mitochondria for beta oxidation or into cytosol for either transport into other compartemnts or for elliciting signalling cascades.

647. Production of 3-Hydroxybytyryl Carnitinec (C4OHc)
   L-Carnitine + (R)-3-Hydroxybutanoyl Coenzyme A ⇌ Coenzyme A + 3-Hydroxy Butyryl Carnitine  (cytosol)
   Genes: CPT1A or CPT1B or CPT1C
   Evidence: PMID 17442642

648. Transport of 3-Hydroxy Butyryl Carnitine into Extra Cellular Space (BCRNe)
   3-Hydroxy Butyryl Carnitine [cytosol] → 3-Hydroxy Butyryl Carnitine [extracellular space]
   Evidence: PMID 20157782, 11489939
   Note: mitochondrial aceto acetyl coA thiolase deficiency, high levels of 3-hydroxy butyryl carnitine in urine. In SCHAD high blood levels of 3-hydroxy butyryl carnitine.

649. Transport of Decanoate (N-C10:0) by Diffusion (DCATDc)
   Decanoate (N-C10:0) [extracellular space] ⇌ Decanoate (N-C10:0) [cytosol]
   Genes: SLC27A2
   Note: simple diffusion of fatty acids freely across membranes

650. Transport of Decanoate (N-C10:0) into the E.R. by Diffusion (DCATDr)
   Decanoate (N-C10:0) [cytosol] ⇌ Decanoate (N-C10:0) [endoplasmic reticulum]
   Note: simple diffusion of fatty acids freely across membranes

651. Fatty Acid Omega Oxidation (Mc10->W-Ohmc10), Endoplasmatic Reticulum (FAOXMC10OHMC10r)
   Oxygen + Proton + Nicotinamide Adenine Dinucleotide Phosphate - Reduced + Decanoate (N-C10:0) → Water + Nicotinamide Adenine Dinucleotide Phosphate + W-Hydroxydecanoicacid  (endoplasmic reticulum)
   Genes: CYP4F2 and CYP4F3

652. Transport of W-Hydroxydecanoic Acid by Diffusion (OMHDEACIDTD)
   W-Hydroxydecanoicacid [endoplasmic reticulum] ⇌ W-Hydroxydecanoicacid [cytosol]
   Evidence: PMID 10331655, 11478366
   Note: free fatty acids transported by simple diffusion, fatty acid transport proteins may be involved. Depends on the physiological concentration of these fatty acids.

653. Fatty Acid Omega Oxidation (W-Ohmc10->Dc10) (FAOXOHMC10DC10c)
   Water + 2 Nicotinamide Adenine Dinucleotide + W-Hydroxydecanoicacid → 3 Proton + 2 Nicotinamide Adenine Dinucleotide - Reduced + Sebacicacid  (cytosol)
   Genes: ADH5 and ALDH3A2
   Note: The extra one proton was obtained in the product, from the aldehyde form of the omega-hydroxy decanoic acid (i.e. An intermediate not shown in this reaction). This was done in-order to balance the reaction and also to obtain the dicarboxylic form of the decanoic acid.

654. Activation of Sebacic Acidd (SEBACACT)
   Adenosine Triphosphate + Coenzyme A + Sebacicacid → Adenosine Monophosphate + Diphosphate + Sebacoyl Coenzyme A  (cytosol)
   Note: dicarboxylic coa synthetase, origin and gene not known

655. Transport of Sebacic Acid into Cytosol (Diffusion) (SEBACIDtx)
   Sebacicacid [peroxisome] ⇌ Sebacicacid [cytosol]
   Note: simple diffusion of fatty acids freely across membranes

656. Absorption Or Uptake of 13-Docosenoic Acid into Cells (DOCO13EFATP)
   Adenosine Triphosphate [cytosol] + Coenzyme A [cytosol] + 13-Docosenoate [extracellular space] → Adenosine Monophosphate [cytosol] + Diphosphate [cytosol] + 13-Docosenoyl Coenzyme A [cytosol]
   Genes: SLC27A1 or SLC27A2 or SLC27A3 or SLC27A4 or SLC27A5 or SLC27A6
   Evidence: PMID 16868315, 17901542, 17495600
   Note: fatty acid transport proteins mediate the uptake of long and very long chain fatty acids. These transport proteins are widely distributed and thought to possess fatty acid activating properties. May requires other proteins also.

657. Uptake of Docosanoic Acid by Cells by Diffusion (DOCOSACTDe)
   Docosanoic Acid [extracellular space] ⇌ Docosanoic Acid [cytosol]
   Evidence: PMID 10331655, 11478366
   Note: free fatty acids transported by simple diffusion, fatty acid transport proteins may be involved. Depends on the physiological concentration of these fatty acids.

658. Activation of Docosanoic Acid for Transport (DOCOSACT)
   Adenosine Triphosphate + Coenzyme A + Docosanoic Acid → Adenosine Monophosphate + Diphosphate + Docosanoyl Coenzyme A  (cytosol)
   Genes: ACSBG1 or ACSBG2
   Evidence: PMID 16868315, 17762044
   Note: cytosolic long chain acyl coA synthatases, also found in E.R.

659. Carnitine O-Palmitoyltransferase (HMR_2702), EC 2.3.1.21
   Coenzyme A + Docosanoylcarnitine ⇌ L-Carnitine + Docosanoyl Coenzyme A  (cytosol)
   Genes: CPT1A or CPT1C or CPT1B

660. Production of Isovalerylcarnitine (C50CPT1)
   L-Carnitine + Isovaleryl Coenzyme A ⇌ Coenzyme A + Isovaleryl Carnitine  (cytosol)
   Genes: CPT1A or CPT1B or CPT1C
   Evidence: PMID 20807522, 20591710

661. Transport of Isovaleryl Carnitine into the Extra Cellular Space (IVCRNe)
   Isovaleryl Carnitine [cytosol] → Isovaleryl Carnitine [extracellular space]
   Note: elevated in beta kto thiolase deficiency, SCAD

662. Production of Ocetenoylcarnitine (C81CPT1)
   L-Carnitine + Octenoyl Coenzyme A ⇌ Coenzyme A + Octenoyl Carnitine  (cytosol)
   Genes: CPT1A or CPT1B or CPT1C

663. Transport of Octenoyl Carnitine into the Extra Cellular Space (C81CRNe)
   Octenoyl Carnitine [cytosol] → Octenoyl Carnitine [extracellular space]
   Note: VLCAD biomarker C14:1/C8:1 in serum

664. Malonylcoa->Malonylcarnitine (FAOXC3DC)
   L-Carnitine + Malonyl Coenzyme A ⇌ Coenzyme A + Malonyl Carnitine  (cytosol)
   Genes: CPT1A or CPT1B or CPT1C
   Evidence: PMID 12651823, 18192268
   Note: due to deficiency of malonyl coA decarboxylase enzyme,malonyl coA cannot be converted back

665. Transport of Malonyl Carnitine into Extra Cellular Space (C3DCe)
   Malonyl Carnitine [cytosol] → Malonyl Carnitine [extracellular space]
   Note: elevated in malonyl coa carboxylase deficiency

666. Production of Glutaryl Carnitine (FAOXC5C5DCc)
   Proton + L-Carnitine + Glutaryl Coenzyme A ⇌ Coenzyme A + Glutaryl Carnitine  (cytosol)
   Genes: CPT1A or CPT1B or CPT1C
   Evidence: PMID 16602100
   Note: 1.2.4.2 is the E.C no.due to the absence of glutaryl coA dehydrogenase, glutaryl coA accumulates and combines with free carnitine forming glutaryl carnitine.C5DC then excreated in urine.

667. Transport of Glutaryl Carnitine into the Extra Cellular Fluid (C5DCe)
   Glutaryl Carnitine [cytosol] → Glutaryl Carnitine [extracellular space]
   Note: elevated in GA-1

668. (3-Hydroxyisovalerylcoa->3-Hydroxyisovalerylcarnitine) (FAOXC5OHc)
   L-Carnitine + 3-Hydroxyisovaleryl Coenzyme A ⇌ Coenzyme A + 3-Hydroxy-Isovaleryl Carnitine  (cytosol)
   Genes: CPT1A or CPT1B or CPT1C
   Note: deficiency of 3-methylcrotonylcoa carboxylase.clinica chimica acta 240 (1995) 35-51

669. Transport of 3-Hydroxy-Isovaleryl Carnitine into Extra Cellular Space (HIVCRNe)
   3-Hydroxy-Isovaleryl Carnitine [cytosol] → 3-Hydroxy-Isovaleryl Carnitine [extracellular space]
   Note: elevated in beta keto thiolase deficiency, multiple carboxylase deficiency, MHBD, 3-MCC, HMGcoa lyase deficiency and methyl-glutaconyl hydratase deficiency.

670. Transport of 11-Octadecenoyl Carnitine into the Mitochondrial Matrix (OCD11COACPT1)
   L-Carnitine + 11-Octadecenoyl Coenzyme A ⇌ Coenzyme A + 11-Octadecenoyl Carnitine  (cytosol)
   Genes: CPT1A or CPT1B or CPT1C

671. Transport of 11-Octadecenoyl Carnitine into the Mitochondrial Matrix (OCD11CRNCACT)
   11-Octadecenoyl Carnitine [cytosol] ⇌ 11-Octadecenoyl Carnitine [mitochondrion]
   Genes: SLC25A20

672. Transport of Octadecenoyl Coenzyme A into Mitochondrial Matrix (OCTDECCPT1)
   L-Carnitine + Octadecenoyl Coenzyme A ⇌ Coenzyme A + Octadecenoyl Carnitine (Hypothetical, Position Of Double Bond Unknown)  (cytosol)
   Genes: CPT1A or CPT1B or CPT1C

673. Transport of Octadecenoyl Coenzyme A into Mitochondrial Matrix (OCTDECCACT)
   Octadecenoyl Carnitine (Hypothetical, Position Of Double Bond Unknown) [cytosol] ⇌ Octadecenoyl Carnitine (Hypothetical, Position Of Double Bond Unknown) [mitochondrion]
   Genes: SLC25A20

674. Carnitine O-Palmitoyltransferase (HMR_2602), EC 2.3.1.21
   Coenzyme A + Dodecanoylcarnitine ⇌ L-Carnitine + Lauroyl Coenzyme A  (cytosol)
   Genes: CPT1A or CPT1C or CPT1B

675. Carnitine O-Palmitoyltransferase (HMR_2608), EC 2.3.1.21
   Coenzyme A + Tetradecanoylcarnitine ⇌ L-Carnitine + Myristoyl Coenzyme A  (cytosol)
   Genes: CPT1A or CPT1C or CPT1B

676. Carnitine O-Palmitoyltransferase (HMR_2620), EC 2.3.1.21
   L-Carnitine + 5Z-Tetradecenoyl Coenzyme A ⇌ Coenzyme A + Tetradecenoylcarnitine(9)  (cytosol)
   Genes: CPT1A or CPT1C or CPT1B

677. Carnitine O-Palmitoyltransferase (HMR_2648), EC 2.3.1.21
   L-Carnitine + 10Z-Heptadecenoyl Coenzyme A ⇌ Coenzyme A + Heptadecenoylcarnitine(7)  (cytosol)
   Genes: CPT1A or CPT1C or CPT1B

678. Carnitine O-Palmitoyltransferase (HMR_2651), EC 2.3.1.21
   L-Carnitine + 9Z-Heptadecenoyl Coenzyme A ⇌ Coenzyme A + Heptadecenoylcarnitine(8)  (cytosol)
   Genes: CPT1A or CPT1C or CPT1B

679. Carnitine O-Palmitoyltransferase (HMR_2660), EC 2.3.1.21
   Coenzyme A + Octadecenoylcarnitine(7) ⇌ L-Carnitine + 11Z-Octadecenoyl Coenzyme A  (cytosol)
   Genes: CPT1A or CPT1C or CPT1B

680. Carnitine O-Palmitoyltransferase (HMR_2669), EC 2.3.1.21
   L-Carnitine + 7Z-Octadecenoyl Coenzyme A ⇌ Coenzyme A + Octadecenoylcarnitine(11)  (cytosol)
   Genes: CPT1A or CPT1C or CPT1B

681. Carnitine O-Palmitoyltransferase (HMR_2675), EC 2.3.1.21
   Coenzyme A + Nonadecanoylcarnitine ⇌ L-Carnitine + Nonadecanoyl Coenzyme A  (cytosol)
   Genes: CPT1A or CPT1C or CPT1B

682. Palmitoyl Coenzyme A Hydrolase (HMR_0280), EC 3.1.2.2
   Water + Nonadecanoyl Coenzyme A → Proton + Coenzyme A + Nonadecanoic Acid  (cytosol)
   Genes: ACOT7 or ACOT2 or BAAT or ACOT4 or ACOT1 or ACOT6 or LOC344967

683. Carnitine O-Palmitoyltransferase (HMR_2681), EC 2.3.1.21
   L-Carnitine + 13Z-Eicosenoyl Coenzyme A ⇌ Coenzyme A + Eicosenoylcarnitine(7)  (cytosol)
   Genes: CPT1A or CPT1C or CPT1B

684. Carnitine O-Palmitoyltransferase (HMR_2684), EC 2.3.1.21
   L-Carnitine + 11Z-Eicosenoyl Coenzyme A ⇌ Coenzyme A + Eicosenoylcarnitine(9)  (cytosol)
   Genes: CPT1A or CPT1C or CPT1B

685. Carnitine O-Palmitoyltransferase (HMR_2687), EC 2.3.1.21
   L-Carnitine + 9Z-Eicosenoyl Coenzyme A ⇌ Coenzyme A + Eicosenoylcarnitine(11)  (cytosol)
   Genes: CPT1A or CPT1C or CPT1B

686. Carnitine O-Palmitoyltransferase (HMR_2690), EC 2.3.1.21
   L-Carnitine + 8Z,11Z-Eicosadienoyl Coenzyme A ⇌ Coenzyme A + 8Z,11Z-Eicosadienoylcarnitine  (cytosol)
   Genes: CPT1A or CPT1C or CPT1B

687. Carnitine O-Palmitoyltransferase (HMR_2693), EC 2.3.1.21
   L-Carnitine + 5Z,8Z,11Z-Eicosatrienoyl Coenzyme A ⇌ Coenzyme A + 5Z,8Z,11Z-Eicosatrienoylcarnitine  (cytosol)
   Genes: CPT1A or CPT1C or CPT1B

688. Carnitine O-Palmitoyltransferase (HMR_2699), EC 2.3.1.21
   Coenzyme A + Heneicosanoylcarnitine ⇌ L-Carnitine + Heneicosanoyl Coenzyme A  (cytosol)
   Genes: CPT1A or CPT1C or CPT1B

689. Palmitoyl Coenzyme A Hydrolase (HMR_0310), EC 3.1.2.2
   Water + Heneicosanoyl Coenzyme A → Proton + Coenzyme A + Heneicosanoic Acid  (cytosol)
   Genes: ACOT7 or ACOT2 or BAAT or ACOT4 or ACOT1 or ACOT6 or LOC344967

690. Carnitine O-Palmitoyltransferase (HMR_2705), EC 2.3.1.21
   L-Carnitine + Docosenoyl Coenzyme A ⇌ Coenzyme A + Docosenoylcarnitine  (cytosol)
   Genes: CPT1A or CPT1C or CPT1B

691. Carnitine O-Palmitoyltransferase (HMR_2708), EC 2.3.1.21
   L-Carnitine + 11Z-Docosenoyl Coenzyme A ⇌ Coenzyme A + Docosenoylcarnitine(11)  (cytosol)
   Genes: CPT1A or CPT1C or CPT1B

692. Carnitine O-Palmitoyltransferase (HMR_2711), EC 2.3.1.21
   Coenzyme A + Octadecatrienoylcarnitine ⇌ L-Carnitine + Alpha-Linolenoyl Coenzyme A  (cytosol)
   Genes: CPT1A or CPT1C or CPT1B

693. Carnitine O-Palmitoyltransferase (HMR_2733), EC 2.3.1.21
   L-Carnitine + 11Z,14Z,17Z-Eicosatrienoyl Coenzyme A ⇌ Coenzyme A + 11Z,14Z,17Z-Eicosatrienoylcarnitine  (cytosol)
   Genes: CPT1A or CPT1C or CPT1B

694. Carnitine O-Palmitoyltransferase (HMR_2736), EC 2.3.1.21
   L-Carnitine + 13Z,16Z,19Z-Docosatrienoyl Coenzyme A ⇌ Coenzyme A + 13Z,16Z,19Z-Docosatrienoylcarnitine  (cytosol)
   Genes: CPT1A or CPT1C or CPT1B

695. Carnitine O-Palmitoyltransferase (HMR_2739), EC 2.3.1.21
   L-Carnitine + 10Z,13Z,16Z,19Z-Docosatetraenoyl Coenzyme A ⇌ Coenzyme A + 10Z,13Z,16Z,19Z-Docosatetraenoylcarnitine  (cytosol)
   Genes: CPT1A or CPT1C or CPT1B

696. Carnitine O-Palmitoyltransferase (HMR_2768), EC 2.3.1.21
   L-Carnitine + (11Z,14Z)-Icosadienoyl Coenzyme A ⇌ Coenzyme A + 11Z,14Z-Eicosadienoylcarnitine  (cytosol)
   Genes: CPT1A or CPT1C or CPT1B

697. Carnitine O-Palmitoyltransferase (HMR_2771), EC 2.3.1.21
   L-Carnitine + 13Z,16Z-Docosadienoyl Coenzyme A ⇌ Proton + Coenzyme A + 13Z,16Z-Docosadienoylcarnitine  (cytosol)
   Genes: CPT1A or CPT1C or CPT1B

698. Palmitoyl Coenzyme A Hydrolase (HMR_0350), EC 3.1.2.2
   Water + Alpha-Linolenoyl Coenzyme A → Proton + Coenzyme A + Alpha-Linolenate  (cytosol)
   Genes: ACOT7 or ACOT2 or BAAT or ACOT4 or ACOT1 or ACOT6 or LOC344967

699. Fatty-Acid- Coenzyme A Ligase (FACOAL1832), EC 6.2.1.3
   Adenosine Triphosphate + Coenzyme A + Alpha-Linolenate → Adenosine Monophosphate + Diphosphate + Alpha-Linolenoyl Coenzyme A  (cytosol)
   Genes: ACSL1
   Evidence: PMID 15292367

700. Palmitoyl Coenzyme A Hydrolase (HMR_0260), EC 3.1.2.2
   Water + 11Z-Octadecenoyl Coenzyme A → Proton + Coenzyme A + Vaccenic Acid  (cytosol)
   Genes: ACOT7 or ACOT2 or BAAT or ACOT4 or ACOT1 or ACOT6 or LOC344967

701. Fatty-Acid- Coenzyme A Ligase (FACOAL1812), EC 6.2.1.3
   Adenosine Triphosphate + Coenzyme A + Vaccenic Acid → Adenosine Monophosphate + Diphosphate + 11-Octadecenoyl Coenzyme A  (cytosol)
   Genes: ACSL1
   Evidence: PMID 15292367

702. Palmitoyl Coenzyme A Hydrolase (HMR_0197), EC 3.1.2.2
   Water + Myristoyl Coenzyme A → Proton + Coenzyme A + Tetradecanoic Acid  (cytosol)
   Genes: ACOT7 or ACOT2 or BAAT or ACOT4 or ACOT1 or ACOT6 or LOC344967

703. Fatty-Acid- Coenzyme A Ligase (Tetradecanoate) (FACOAL140i), EC 6.2.1.3
   Adenosine Triphosphate + Coenzyme A + Tetradecanoic Acid → Adenosine Monophosphate + Diphosphate + Myristoyl Coenzyme A  (cytosol)
   Genes: ACSL3

704. Palmitoyl Coenzyme A Hydrolase (HMR_0189), EC 3.1.2.2
   Water + Lauroyl Coenzyme A → Proton + Coenzyme A + Dodecanoic Acid  (cytosol)
   Genes: ACOT7 or ACOT2 or BAAT or ACOT4 or ACOT1 or ACOT6 or LOC344967

705. Transport of Docosanoic Acid by Diffusion (DOCOSACTDr)
   Docosanoic Acid [cytosol] ⇌ Docosanoic Acid [endoplasmic reticulum]
   Evidence: PMID 10331655, 11478365
   Note: free fatty acids transported by simple diffusion, fatty acid transport proteins may be involved. Depends on the physiological concentration of these fatty acids.

706. Fatty Acid Omega Oxidation by Hydroxylases (C22->C22Dc), Endoplasmatic Reticulum (FAOXC22C22DCHYr)
   3 Oxygen + 2 Proton + 3 Nicotinamide Adenine Dinucleotide Phosphate - Reduced + Docosanoic Acid → 4 Water + 3 Nicotinamide Adenine Dinucleotide Phosphate + Docosanedioicacid  (endoplasmic reticulum)
   Genes: CYP4F2 and CYP4F3
   Evidence: PMID 15716582, 19783438
   Note: for the production of dicarboxylic acids.PMID: 15716582,PMID: 19783438. one proton was added to the product for elemental and charge balancing.

707. Transport of Docosanedioic Acid by Diffusion (DOCOSADIACTD)
   Docosanedioicacid [endoplasmic reticulum] ⇌ Docosanedioicacid [cytosol]
   Evidence: PMID 10331655, 11478366
   Note: free fatty acids transported by simple diffusion, fatty acid transport proteins may be involved. Depends on the physiological concentration of these fatty acids.

708. Excretion of Docosanedioic Acid (DOCOSDIACTD)
   Docosanedioicacid [cytosol] ⇌ Docosanedioicacid [extracellular space]
   Evidence: PMID 15716582
   Note: high levels may be excreted in urine in case of peroxisomal biogenesis disorders

709. Fatty Acid Omega Oxidation (C22->W-Ohc22), Endoplasmatic Reticulum (FAOXC22OHC22r)
   Oxygen + Nicotinamide Adenine Dinucleotide Phosphate - Reduced + Docosanoic Acid → Water + Nicotinamide Adenine Dinucleotide Phosphate + W-Hydroxydocosanoicacid  (endoplasmic reticulum)
   Genes: CYP4F2 and CYP4F3
   Evidence: PMID 15716582, 19783438
   Note: omega oxidation of docosanoic acid in rat liver microsomes,showing two possible pathways

710. Transport of W-Hydroxydocosanoic Acid by Diffusion (OMHDOCOSACTD)
   W-Hydroxydocosanoicacid [endoplasmic reticulum] ⇌ W-Hydroxydocosanoicacid [cytosol]
   Evidence: PMID 10331655, 11478366
   Note: free fatty acids transported by simple diffusion, fatty acid transport proteins may be involved. Depends on the physiological concentration of these fatty acids.

711. Fatty Acid Omega Oxidation (W-Ohc22->C22Dc) (FAOXOHC22C22DCc)
   Water + 2 Nicotinamide Adenine Dinucleotide + W-Hydroxydocosanoicacid → 2 Proton + 2 Nicotinamide Adenine Dinucleotide - Reduced + Docosanedioicacid  (cytosol)
   Genes: ADH5 and ALDH3A2
   Evidence: PMID 15716582
   Note: one proton was added to the product for elemental and charge balancing.

712. Fatty Acid Omega Oxidation (C16->W-Ohc16), Endoplasmatic Reticulum (FAOXC16OHC16r)
   Oxygen + Nicotinamide Adenine Dinucleotide Phosphate - Reduced + Hexadecanoate (N-C16:0) → Water + Nicotinamide Adenine Dinucleotide Phosphate + Omega Hydroxy Hexadecanoate (N-C16:0)  (endoplasmic reticulum)
   Genes: CYP4F2 and CYP4F3
   Evidence: PMID 4703570, 9827430, 15060085

713. Transport of W-Hydroxypalmitic Acid by Diffusion (OMHPALTD)
   Omega Hydroxy Hexadecanoate (N-C16:0) [endoplasmic reticulum] ⇌ Omega Hydroxy Hexadecanoate (N-C16:0) [cytosol]
   Evidence: PMID 10331655, 11478366
   Note: free fatty acids transported by simple diffusion, fatty acid transport proteins may be involved. Depends on the physiological concentration of these fatty acids.

714. Fatty Acid Omega Oxidation (W-Ohc16->C16Dc) (FAOXOHC16C16DCc)
   Water + 2 Nicotinamide Adenine Dinucleotide + Omega Hydroxy Hexadecanoate (N-C16:0) → 2 Proton + 2 Nicotinamide Adenine Dinucleotide - Reduced + Hexadecanediocacid  (cytosol)
   Genes: ADH5 and ALDH3A2
   Evidence: PMID 15060085
   Note: undergoes series of beta oxidation cycles to generate C8DC,C6DC,C4DC and acetate. The extra one proton was obtained in the product, from the aldehyde form of the omega-hydroxy palmitic acid (i.e. An intermediate not shown in this reaction). This was done in-order to balance the reaction and also to obtain the dicarboxylic form of the palmitic acid.

715. Transport of Hexadecanedioc Acid by Diffusion (HEXDIACtr)
   Hexadecanediocacid [cytosol] ⇌ Hexadecanediocacid [endoplasmic reticulum]
   Evidence: PMID 10331655, 11478366
   Note: free fatty acids transported by simple diffusion, fatty acid transport proteins may be involved. Depends on the physiological concentration of these fatty acids.

716. Fatty Acid Activation (C16Dc), Endoplasmatic Reticulum (FAOXC16DCr)
   Adenosine Triphosphate + Coenzyme A + Hexadecanediocacid → Adenosine Monophosphate + Diphosphate + Hexadecanedioyl Coenzyme A  (endoplasmic reticulum)
   Genes: ACSL5
   Evidence: PMID 15060085
   Note: the enzyme is not yet charecterized at the molecular level.this evidence taken from mouse experiment.